Reaction: Triacylglycerol (16:1(9Z)/16:1(9Z)/18:3(6Z,9Z,12Z)) (MNXM1094198) + H2O (WATER) = 1,2-Diacyl-sn-glycerol (dihexadec-9-enoyl, n-C16:1) (MNXM3774) + (6Z,9Z,12Z)-octadecatrienoate (MNXM3995)
Not balanced or not checked.
Compounds:
- Triacylglycerol (16:1(9Z)/16:1(9Z)/18:3(6Z,9Z,12Z)) (MNXM1094198; biggM:tag1619Z1619Z183n6)
- H2O (WATER; mnx:WATER), H2O, charge 0, SMILES [H]O[H]
- 1,2-Diacyl-sn-glycerol (dihexadec-9-enoyl, n-C16:1) (MNXM3774; biggM:12dgr161), C35H64O5, charge 0, SMILES CCCCCCC=CCCCCCCCC(=O)OCC(CO)OC(=O)CCCCCCCC=CCCCCCC
- (6Z,9Z,12Z)-octadecatrienoate (MNXM3995; chebi:32391), C18H29O2, charge -1, SMILES CCCCC/C=C\C/C=C\C/C=C\CCCCC(=O)[O-]

The same reaction in each source database:
- BiGG: 1,2-Diacyl-sn-glycerol (dihexadec-9-enoyl, n-C16:1) + H+ + Gamma-linolenic acid = H2O H2O + Triacylglycerol (16:1(9Z)/16:1(9Z)/18:3(6Z,9Z,12Z))

Names: Triacylglycerol acylhydrolase (16:1(9Z)/16:1(9Z)/18:3(6Z,9Z,12Z))

Source identifiers: BiGG TAGAH_HDE_HDE_GLNA_c
MetaNetX MNXR162835
